Osmoregulated periplasmic glucan (OPG) biosynthesis in Cronobacter sakazakii (strain ATCC BAA-894) (Enterobacter sakazakii)

Class: Glycan metabolism

Member: Glucans biosynthesis protein D, gene mdoD (ESA_01717), UniProt A7MLE5
  Location: Periplasm
  Function: Probably involved in the control of the structural glucose backbone of osmoregulated periplasmic glucans (OPGs).
  Evidence for the pathway: by sequence model
Member: Glucans biosynthesis glucosyltransferase H, gene mdoH (ESA_02296), UniProt A7ME74, EC 2.4.1.-
  Location: Cell inner membrane; Multi-pass membrane protein
  Function: Involved in the biosynthesis of osmoregulated periplasmic glucans (OPGs).
  Evidence for the pathway: by sequence model
